RHEA:52868: 17alpha-estradiol + UDP-alpha-D-glucuronate = 17alpha-estradiol 3-O-(beta-D-glucuronate) + UDP + H(+)

Left side:
- 17alpha-estradiol [17α-estradiol]: CHEBI:17160; formula C18H24O2, charge 0; SMILES C[C@]12CC[C@@H]3c4ccc(O)cc4CC[C@H]3[C@@H]1CC[C@H]2O
- UDP-alpha-D-glucuronate [UDP-α-D-glucuronate(3−)]: CHEBI:58052; formula C15H19N2O18P2, charge -3; SMILES O=C([O-])[C@H]1O[C@H](OP(=O)([O-])OP(=O)([O-])OC[C@H]2O[C@@H](n3ccc(=O)[nH]c3=O)[C@H](O)[C@@H]2O)[C@H](O)[C@@H](O)[C@@H]1O
Right side:
- 17alpha-estradiol 3-O-(beta-D-glucuronate) [17α-estradiol 3-glucosiduronate]: CHEBI:57529; formula C24H31O8, charge -1; SMILES C[C@]12CC[C@@H]3c4ccc(O[C@@H]5O[C@H](C(=O)[O-])[C@@H](O)[C@H](O)[C@H]5O)cc4CC[C@H]3[C@@H]1CC[C@H]2O
- UDP [UDP(3−)]: CHEBI:58223; formula C9H11N2O12P2, charge -3; SMILES O=c1ccn([C@@H]2O[C@H](COP(=O)([O-])OP(=O)([O-])[O-])[C@@H](O)[C@H]2O)c(=O)[nH]1
- H(+) [hydron]: CHEBI:15378; formula H, charge 1; SMILES [H+]
Reaction SMILES (left to right): [H][C@@]12CCC3=C(C=CC(O)=C3)[C@@]1([H])CC[C@]1(C)[C@H](O)CC[C@@]21[H].O=C1C=CN([C@@H]2O[C@H](COP(=O)([O-])OP(=O)([O-])O[C@H]3O[C@H](C(=O)[O-])[C@@H](O)[C@H](O)[C@H]3O)[C@@H](O)[C@H]2O)C(=O)N1>>[H][C@@]12CCC3=C(C=CC(O[C@@H]4O[C@H](C(=O)[O-])[C@@H](O)[C@H](O)[C@H]4O)=C3)[C@@]1([H])CC[C@]1(C)[C@H](O)CC[C@@]21[H].O=C1C=CN([C@@H]2O[C@H](COP(=O)([O-])OP(=O)([O-])[O-])[C@@H](O)[C@H]2O)C(=O)N1.[H+]
Status: approved, chemically balanced.

Enzymes curated in Swiss-Prot (21 proteins, 3 organisms):
- Homo sapiens (Human): UGT2B17, UDP-glucuronosyltransferase 2B17 (O75795; physiological direction left-to-right; experimental; PMID:23288867); UGT2A1, UDP-glucuronosyltransferase 2A1 (P0DTE4; physiological direction left-to-right; experimental; PMID:18719240, PMID:19858781, PMID:23288867); UGT2A2, UDP-glucuronosyltransferase 2A2 (P0DTE5; physiological direction left-to-right; experimental; PMID:18719240, PMID:23288867); UGT1A1, UDP-glucuronosyltransferase 1A1 (P22309; physiological direction left-to-right; experimental; PMID:18719240); UGT1A3, UDP-glucuronosyltransferase 1A3 (P35503; physiological direction left-to-right; experimental; PMID:18719240, PMID:23288867); UGT2B15, UDP-glucuronosyltransferase 2B15 (P54855; physiological direction left-to-right; experimental; PMID:18719240, PMID:23288867); UGT1A7, UDP-glucuronosyltransferase 1A7 (Q9HAW7; physiological direction left-to-right; experimental; PMID:18719240); UGT1A10, UDP-glucuronosyltransferase 1A10 (Q9HAW8; physiological direction left-to-right; experimental; PMID:18719240, PMID:23288867); UGT1A8, UDP-glucuronosyltransferase 1A8 (Q9HAW9; physiological direction left-to-right; experimental; PMID:18719240)
- Mus musculus (Mouse): Ugt2b17, UDP-glucuronosyltransferase 2B17 (P17717; physiological direction left-to-right; by similarity); Ugt1a1, UDP-glucuronosyltransferase 1A1 (Q63886; physiological direction left-to-right; by similarity); Ugt2a2, UDP-glucuronosyltransferase 2A2 (Q6PDD0; physiological direction left-to-right; by similarity); Ugt1a7, UDP-glucuronosyltransferase 1A7 (Q6ZQM8; physiological direction left-to-right; by similarity); Ugt2a1, UDP-glucuronosyltransferase 2A1 (Q80X89; physiological direction left-to-right; by similarity)
- Rattus norvegicus (Rat): Ugt2b17, UDP-glucuronosyltransferase 2B17 (P08542; physiological direction left-to-right; by similarity); Ugt2a1, UDP-glucuronosyltransferase 2A1 (P36510; physiological direction left-to-right; by similarity); Ugt2b15, UDP-glucuronosyltransferase 2B15 (P36511; physiological direction left-to-right; by similarity); Ugt1a1, UDP-glucuronosyltransferase 1A1 (Q64550; physiological direction left-to-right; by similarity); Ugt1a7, UDP-glucuronosyltransferase 1A7 (Q64633; physiological direction left-to-right; by similarity); Ugt1a8, UDP-glucuronosyltransferase 1A8 (Q64634; physiological direction left-to-right; by similarity); Ugt1a3, UDP-glucuronosyltransferase 1A3 (Q64637; physiological direction left-to-right; by similarity)

Literature: PMID:18719240
